Glycolysis in Cereibacter sphaeroides (Rhodobacter sphaeroides)

Class: Carbohydrate degradation

Sub-pathway: D-glyceraldehyde 3-phosphate and glycerone phosphate from D-glucose
Step 4 of 4: Fructose-bisphosphate aldolase 1, gene cfxA, UniProt P27995, EC 4.1.2.13
  beta-D-fructose 1,6-bisphosphate = D-glyceraldehyde 3-phosphate + dihydroxyacetone phosphate [RHEA:14729]
  Cofactors: Zn(2+)
Step 4 of 4: Fructose-bisphosphate aldolase 2, gene cfxB, UniProt P29271, EC 4.1.2.13
  beta-D-fructose 1,6-bisphosphate = D-glyceraldehyde 3-phosphate + dihydroxyacetone phosphate [RHEA:14729]
  Cofactors: Zn(2+)
  Function: Catalyzes the aldol condensation of dihydroxyacetone phosphate (DHAP or glycerone-phosphate) with glyceraldehyde 3-phosphate (G3P) to form fructose 1,6-bisphosphate (FBP) in gluconeogenesis and the reverse reaction in glycolysis.

Sub-pathway: pyruvate from D-glyceraldehyde 3-phosphate
Step 1 of 5: Glyceraldehyde-3-phosphate dehydrogenase, gene gapB, UniProt P29272, EC 1.2.1.12
  D-glyceraldehyde 3-phosphate + phosphate + NAD(+) = (2R)-3-phospho-glyceroyl phosphate + NADH + H(+) [RHEA:10300]
  Location: Cytoplasm
  Function: Catalyzes the oxidative phosphorylation of glyceraldehyde 3-phosphate (G3P) to 1,3-bisphosphoglycerate (BPG) using the cofactor NAD. The first reaction step involves the formation of a hemiacetal intermediate between G3P and a cysteine residue, and this hemiacetal intermediate is then oxidized to a thioester, with concomitant reduction of NAD to NADH. The reduced NADH is then exchanged with the second NAD, and the thioester is attacked by a nucleophilic inorganic phosphate to produce BPG.
  Evidence for the pathway: curator inference
